MNXR177534: 3-oxo-decanoyl-[acyl-carrier protein] synthase

Reaction: malonyl-CoA + Octanoyl-ACP = CO2 + CoA + 3-oxodecanoyl-acp
Not balanced or not checked.
Compounds:
- malonyl-CoA (MNXM1106093; chebi:57384), C24H33N7O19P3S, charge -5, SMILES CC(C)(COP(=O)([O-])OP(=O)([O-])OC[C@H]1O[C@@H](N2C=NC3=C2N=CN=C3N)[C@H](O)[C@@H]1OP(=O)([O-])[O-])[C@@H](O)C(=O)NCCC(=O)NCCSC(=O)CC(=O)[O-]
- Octanoyl-ACP (MNXM728540; seedM:cpd11470)
- CO2 (MNXM13; chebi:16526), CO2, charge 0, SMILES O=C=O
- CoA (MNXM727276; chebi:57287), C21H32N7O16P3S, charge -4, SMILES CC(C)(COP(=O)([O-])OP(=O)([O-])OC[C@H]1O[C@@H](N2C=NC3=C2N=CN=C3N)[C@H](O)[C@@H]1OP(=O)([O-])[O-])[C@@H](O)C(=O)NCCC(=O)NCCS
- 3-oxodecanoyl-acp (MNXM728595; seedM:cpd11487)
EC numbers: 2.3.1.41 (beta-ketoacyl-[acyl-carrier-protein] synthase I)

The same reaction in each source database:
- ModelSEED rxn25739 (3-oxo-decanoyl-[acyl-carrier protein] synthase; RXN-9651.c): H+ + Malonyl-CoA + Octanoyl-ACP = CoA + CO2 + 3-oxodecanoyl-acp
- ModelSEED rxn38503 (3-oxo-decanoyl-[acyl-carrier protein] synthase; RXN-9651.e): H+ + Malonyl-CoA + Octanoyl-ACP = CoA + CO2 + 3-oxodecanoyl-acp
